Receptor: NPY1R
Organism: Homo sapiens
Protein name: Neuropeptide Y receptor type 1

Ligands in cell-cell communication lists:
NPY (Pro-neuropeptide Y): listed by Baccin 2019 (via LIANA), CellCall (via LIANA), CellChatDB (via LIANA), CellChatDB v2, CellPhoneDB v5, CellTalkDB, Cellinker (via LIANA), ConnectomeDB2025, EMBRACE (via LIANA), Guide to Pharmacology (via LIANA), HPMR (via LIANA), LIANA consensus, LRdb, NeuronChatDB, NicheNet v1, NicheNet v2, OmniPath ligrecextra, Pavlicev 2017, Qiao 2014, Ramilowski 2015, connectomeDB2020, iTALK; NPY signalling; secreted signaling; KEGG: hsa04080; Signaling by Pro-neuregulin; ligand-receptor; Neuropeptide; secreted ligand; literature supported; stimulation; PMID 9001438, 9549761, 12007534, 7559383, 15966750, 35165283, 23597562, 16189514, 35507650
PYY (Peptide YY): listed by Baccin 2019 (via LIANA), CellChatDB (via LIANA), CellChatDB v2, CellPhoneDB (via LIANA), CellPhoneDB v5, CellTalkDB, Cellinker (via LIANA), ConnectomeDB2025, EMBRACE (via LIANA), Guide to Pharmacology (via LIANA), LIANA consensus, LRdb, NicheNet v1, NicheNet v2, OmniPath ligrecextra, Pavlicev 2017, Qiao 2014, Ramilowski 2015, connectomeDB2020, iTALK; NPY signalling; secreted signaling; KEGG: hsa04080; Signaling by Peptide YY; ligand-receptor; secreted ligand; inferred from the human pair; literature supported; stimulation; PMID 9549761, 12665544
PPY (Pancreatic polypeptide prohormone): listed by CellChatDB (via LIANA), CellChatDB v2, CellPhoneDB v5, CellTalkDB, ConnectomeDB2025, EMBRACE (via LIANA), LIANA consensus, LRdb, NicheNet v1, NicheNet v2, OmniPath ligrecextra, Pavlicev 2017, Ramilowski 2015, iTALK; NPY signalling; secreted signaling; KEGG: hsa04080; Signaling by Peptide YY; ligand-receptor; putative; PMID 15966750
(-)-Morphine: listed by MetaLinksDB; metabolite binding; score 472
2-Arachidonyl Glycerol ether: listed by MetaLinksDB; metabolite binding; score 205
AGT (Angiotensinogen): listed by NicheNet v1; predicted
ANXA1 (Annexin A1): listed by NicheNet v1; predicted
APLN (Apelin): listed by NicheNet v1; predicted
APP (Amyloid-beta precursor protein): listed by NicheNet v1; predicted
Acetaldehyde: listed by MetaLinksDB; metabolite binding; score 384
Acetylcholine: listed by MetaLinksDB; metabolite activation; score 921
Adenosine: listed by MetaLinksDB; metabolite binding; score 921
Alfentanil: listed by MetaLinksDB; metabolite binding; score 273
Amitriptyline: listed by MetaLinksDB; metabolite binding; score 286
Amoxapine: listed by MetaLinksDB; metabolite binding; score 214
Amphetamine: listed by MetaLinksDB; metabolite binding; score 355
Anandamide: listed by MetaLinksDB; metabolite binding; score 211
Benzylamine: listed by MetaLinksDB; metabolite inhibition; score 800
C3 (Complement C3): listed by NicheNet v1; predicted
C5 (Complement C5): listed by NicheNet v1; predicted
CCL19 (C-C motif chemokine 19): listed by NicheNet v1; predicted
CCL20 (C-C motif chemokine 20): listed by NicheNet v1; predicted
CCL21 (C-C motif chemokine 21): listed by NicheNet v1; predicted
CCL25 (C-C motif chemokine 25): listed by NicheNet v1; predicted
CCL27 (C-C motif chemokine 27): listed by NicheNet v1; predicted
CCL28 (C-C motif chemokine 28): listed by NicheNet v1; predicted
CCL5 (C-C motif chemokine 5): listed by NicheNet v1; predicted
CORT (Cortistatin): listed by NicheNet v1; predicted
CXCL10 (C-X-C motif chemokine 10): listed by NicheNet v1; predicted
CXCL11 (C-X-C motif chemokine 11): listed by NicheNet v1; predicted
CXCL12 (Stromal cell-derived factor 1): listed by NicheNet v1; predicted
CXCL13 (C-X-C motif chemokine 13): listed by NicheNet v1; predicted
CXCL16 (C-X-C motif chemokine 16): listed by NicheNet v1; predicted
CXCL2 (C-X-C motif chemokine 2): listed by NicheNet v1; predicted
CXCL3 (C-X-C motif chemokine 3): listed by NicheNet v1; predicted
CXCL5 (C-X-C motif chemokine 5): listed by NicheNet v1; predicted
CXCL6 (C-X-C motif chemokine 6): listed by NicheNet v1; predicted
CXCL9 (C-X-C motif chemokine 9): listed by NicheNet v1; predicted
Carvedilol: listed by MetaLinksDB; metabolite binding; score 274
Chlorpromazine: listed by MetaLinksDB; metabolite binding; score 267
Ciprofloxacin: listed by MetaLinksDB; metabolite binding; score 282
Clenbuterol: listed by MetaLinksDB; metabolite binding; score 276
Cyclohexylamine: listed by MetaLinksDB; metabolite binding; score 307
D-Mannose: listed by MetaLinksDB; metabolite binding; score 322
Desipramine: listed by MetaLinksDB; metabolite binding; score 280
Dopamine: listed by MetaLinksDB; metabolite binding; score 932
GAL (Galanin peptides): listed by NicheNet v1; predicted
Glycine: listed by MetaLinksDB; metabolite binding; score 283
HEBP1 (Heme-binding protein 1): listed by NicheNet v1; predicted
Histamine: listed by MetaLinksDB; metabolite binding; score 935; metabolite activation
INSL5 (Insulin-like peptide INSL5): listed by NicheNet v1; predicted
KNG1 (Kininogen-1): listed by NicheNet v1; predicted
MG(0:0/20:4(5Z,8Z,11Z,14Z)/0:0): listed by MetaLinksDB; metabolite binding; score 910
NMS (Neuromedin-S): listed by NicheNet v1; predicted
NMU (Neuromedin-U): listed by NicheNet v1; predicted
NPB (Neuropeptide B): listed by NicheNet v1; predicted
NPW (Neuropeptide W): listed by NicheNet v1; predicted
Norepinephrine: listed by MetaLinksDB; metabolite binding; score 942
Nortriptyline: listed by MetaLinksDB; metabolite binding; score 286
Oxymetazoline: listed by MetaLinksDB; metabolite binding; score 270
PA(16:0/16:0): listed by MetaLinksDB; metabolite binding; score 322
PDYN (Proenkephalin-B): listed by NicheNet v1; predicted
PE(16:0/16:0): listed by MetaLinksDB; metabolite binding; score 322
PENK (Proenkephalin-A): listed by NicheNet v1; predicted
PF4 (Platelet factor 4): listed by NicheNet v1; predicted
PMCH (Pro-MCH): listed by NicheNet v1; predicted
PNOC (Prepronociceptin): listed by NicheNet v1; predicted
POMC (Pro-opiomelanocortin): listed by NicheNet v1; predicted
PPBP (Platelet basic protein): listed by NicheNet v1; predicted
Palmitic acid: listed by MetaLinksDB; metabolite binding; score 467; metabolite activation
Polyoxyethylene 40 monostearate: listed by MetaLinksDB; metabolite binding; score 287
Prazosin: listed by MetaLinksDB; metabolite binding; score 366
Prostaglandin E1: listed by MetaLinksDB; metabolite binding; score 271
Prostaglandin E2: listed by MetaLinksDB; metabolite binding; score 928
RLN3 (Relaxin-3): listed by NicheNet v1; predicted
Retinal: listed by MetaLinksDB; metabolite binding; score 322
SAA1 (Serum amyloid A-1 protein): listed by NicheNet v1; predicted
SST (Somatostatin): listed by NicheNet v1; predicted
Serotonin: listed by MetaLinksDB; metabolite binding; score 928
Tamsulosin: listed by MetaLinksDB; metabolite binding; score 325
Thioproperazine: listed by MetaLinksDB; metabolite binding; score 275
Thymidine: listed by MetaLinksDB; metabolite binding; score 205
Trazodone: listed by MetaLinksDB; metabolite binding; score 209
Trehalose: listed by MetaLinksDB; metabolite binding; score 322
Valsartan: listed by MetaLinksDB; metabolite binding; score 417; metabolite activation
beta-Ionone: listed by MetaLinksDB; metabolite binding; score 322